EC 2.2.1.4: acetoin-ribose-5-phosphate transaldolase (BRENDA)
Reaction: 3-Hydroxybutan-2-one + D-ribose 5-phosphate = acetaldehyde + 1-deoxy-D-altro-heptulose 7-phosphate
Class: Transferases > Transferring aldehyde or ketonic groups > Transketolases and transaldolases
Synonyms: 1-deoxy-D-altro-heptulose-7-phosphate synthase, 1-deoxy-D-altro-heptulose-7-phosphate synthetase, synthase, 1-deoxy-D-altro-heptulose 7-phosphate

Yokota, A.; Sasajima, K. Enzymatic formation of a new monosaccharide, 1-deoxy-D-altro-heptulose phosphate, from DL-acetoin and D-ribose 5-phosphate by a transketolase mutant of Bacillus pumilus (1983), Agric. Biol. Chem., 47, 1545-1553.
Organisms: Bacillus pumilus
Protein: transketolase mutant strain BG2532
Natural substrates and products: 3-hydroxybutan-2-one + D-ribose 5-phosphate -> acetaldehyde + 1-deoxy-D-altro-heptulose 7-phosphate (i.e. acetoin)
Substrates and products: methylacetoin + D-ribose 5-phosphate -> acetone + 1-deoxy-D-altro-heptulose 7-phosphate; no substrates are acetaldehyde, pyruvate, acetone, hydroxyacetone, acetylacetone i.e. 2,4-pentanedione, propanetriol, diacetyl i.e. 2,3-butanedione, 2,3-butanediol, 1,2,3-butanetriol, 2-butanone
Cofactors: thiamine diphosphate (requirement, thiamine diphosphate protein)
Metals and ions: Mg2+ (requirement)
Specific activity: 0.0145 µmol/min/mg
Localisation: cytoplasm
Molecular weight: 120000 Da (gel filtration)
pH optimum: 8.5-9
Temperature optimum: 37 °C (assay at)
pH stability: 6-8 (stable for 1 h at 37°C in the presence of cofactors and 2-mercaptoethanol)
Thermal stability: 37 °C (stable for 1 h at pH 6.0-8.0 in the presence of cofactors and 2-mercaptoethanol); 80 °C (inactivation after 3 min)
Stability: thiamine diphosphate, or Mg2+, or 2-mercaptoethanol stabilizes
Purification: partial